Curated chemical-gene interactions, Comparative Toxicogenomics Database
Organism: Rattus norvegicus

The compound affects the expression of:
- Nos2 (PMID 23615023)

The compound affects the activity of protein:
- Sod2 (PMID 23615023)

Interactions in context:
- Fulvestrant inhibits the reaction [the compound affects the expression of NOS2] (PMID 23615023)
- Fulvestrant inhibits the reaction [the compound affects the activity of SOD2 protein] (PMID 23615023)

Compound: sannoshashinto (MeSH C062798)
